OR2F1 (olfactory receptor, family 2, subfamily F, member 1)
Signalling relations curated in SPIKE. Organism: Homo sapiens.

Member of: Olfactory receptors-F2 (family)